Organism: Homo sapiens
Source: UbiBrowser, known E3 ligase substrates

Substrates (47):
- TRAF6 (TNF receptor associated factor 6): PMID 31558697
- SEPTIN5 (septin 5): PMID 11078524
- PLCG1 (phospholipase C gamma 1): PMID 18671761
- SH3GL3 (SH3 domain containing GRB2 like 3, endophilin A3): PMID 20064468
- CCNB1 (cyclin B1): PMID 26387737
- SH3GL2 (SH3 domain containing GRB2 like 2, endophilin A1): PMID 20064468
- IFIH1 (interferon induced with helicase C domain 1): PMID 32983119
- NEK2 (NIMA related kinase 2): PMID 26387737
- PTPN5 (protein tyrosine phosphatase non-receptor type 5): PMID 25583483
- USP30 (ubiquitin specific peptidase 30): PMID 22199232
- UCHL1 (ubiquitin C-terminal hydrolase L1): PMID 25403879
- SYP (synaptophysin): PMID 16135753
- TANK (TRAF family member associated NFKB activator): PMID 31558697
- STUB1 (STIP1 homology and U-box containing protein 1): PMID 22199232
- GPR37L1 (G protein-coupled receptor 37 like 1): PMID 18241051
- cyclin-D: PMID 32296023
- BAX (BCL2 associated X, apoptosis regulator): PMID 22460798
- FAF1 (Fas associated factor 1): PMID 23307929
- HIF1A (hypoxia inducible factor 1 subunit alpha): PMID 29180628
- VDAC1 (voltage dependent anion channel 1): PMID 22199232
- DDIT4 (DNA damage inducible transcript 4): PMID 25101677
- RHOT2 (ras homolog family member T2): PMID 22078885
- ERBB3 (erb-b2 receptor tyrosine kinase 3): PMID 15632191
- ERBB4 (erb-b2 receptor tyrosine kinase 4): PMID 15632191
- DENR (density regulated re-initiation and release factor): PMID 21292769
- SEPTIN4 (septin 4): PMID 22792159
- BCL2L1 (BCL2 like 1): PMID 33431795
- VPS35 (VPS35 retromer complex component): PMID 29893854
- YAP1 (Yes1 associated transcriptional regulator): PMID 32863938
- PHGDH (phosphoglycerate dehydrogenase): PMID 32478681
- MFN2 (mitofusin 2): PMID 20871098
- RHOT1 (ras homolog family member T1): PMID 26254304
- CISD1 (CDGSH iron sulfur domain 1): PMID 31110043
- BCL2 (BCL2 apoptosis regulator): PMID 20889974
- CCNE2 (cyclin E2): PMID 12628165
- SYT11 (synaptotagmin 11): PMID 12925569
- TOMM20 (translocase of outer mitochondrial membrane 20): PMID 22199232
- PLK1 (polo like kinase 1): PMID 26387737
- PDCD2 (programmed cell death 2): PMID 22199232
- ATXN3 (ataxin 3): PMID 22199232
- TUBA1B (tubulin alpha 1b): PMID 18195004
- HK1 (hexokinase 1): PMID 23068103
- FUBP1 (far upstream element binding protein 1): PMID 16672220
- TARDBP (TAR DNA binding protein): PMID 23258539
- SQSTM1 (sequestosome 1): PMID 26746706
- RIGI (RNA sensor RIG-I): PMID 32983119
- NLRP3 (NLR family pyrin domain containing 3): PMID 33527027

E3 family: RING
E3 ubiquitin ligase: PRKN (parkin RBR E3 ubiquitin protein ligase)
